stachyose biosynthesis

Organism: Arabidopsis thaliana
Source: AraCyc 15.0

Steps:
1. UDP-α-D-galactose + myo-inositol => H+ + galactinol + UDP (EC 2.4.1.123; 2.4.1.123-RXN)
   enzyme: galactinol synthase, encoded by GolS2 (AT1G56600.1), GolS1 (AT2G47180.1); evidence: experimental, PMID 11846875, 18502973
   enzyme: inositol 3-α-galactosyltransferase, encoded by GolS7 (AT1G60450.1), GolS6 (AT4G26250.1), GolS10 (AT5G30500.1); evidence: computational
   enzyme: galactinol synthase, encoded by GolS3 (AT1G09350.1); evidence: experimental, PMID 11846875
   enzyme: galactinol synthase, encoded by GolS4 (AT1G60470.1), GolS5 (AT5G23790.1); evidence: computational, PMID 11846875
2. galactinol + sucrose => myo-inositol + raffinose (EC 2.4.1.82; 2.4.1.82-RXN)
   enzyme: raffinose synthase, encoded by AT4G01970.2; evidence: computational
   enzyme: galactinol-sucrose galactosyltransferase, encoded by AT5G20250.4, AT1G55740.1, SIP2 (AT3G57520.1); evidence: computational
   enzyme: raffinose synthase, encoded by SIP1 (AT5G40390.1); evidence: computational, experimental, PMID 15034167, 24354450
3. galactinol + raffinose => myo-inositol + stachyose (EC 2.4.1.67; 2.4.1.67-RXN)
   no enzyme is linked to this step in the database

Genes (12): GolS2, GolS7, GolS6, GolS3, GolS4, GolS10, GolS5, GolS1, STS, DIN10, SIP1, SIP2

Identifier: PWY-5337
Synonyms: raffinose biosynthesis
Pathway class: Oligosaccharide Biosynthesis
Evidence: experimental
References: PMID 10334866, 11115877, 11846875, 15474032

Summary:
General Information:

Stachyose and raffinose are two members of the so-called 'raffinose series' of sucrosyl oligosaccharides (also known as raffinose family oligosaccharides, RFOs). Sucrosyl oligosaccharides represent a large portion of primary oligosaccharides in plants (defined as oligosaccharides synthesized by the action of a glycosyl transferase that mediates the transfer of a glycopyranosyl residue to either the glucopyranosyl or fructofuranosyl moiety of sucrose. They are differentiated from secondary oligosaccharides which are generated by the hydrolysis of higher oligosaccharides, polysaccharides or heterosides. For review, see ). Members of the raffinose series occur at least in traces in each plant family; it is one of the most widespread sucrosyl oligosaccharide series in flowering plants and might even be ubiquitous (see for review). This series comprises raffinose, stachyose, verbascose,ajugose (see also ajugose biosynthesis I (galactinol-dependent)) as well as several other compounds with a higher degree of polymerization (DP; the highest is a nonasaccharide; none of these higher-DP oligosaccharides in the series have not yet been named). The sugars of this series consist of α1,6-linked chains of D-galactose attached to the 6-glucosyl position of sucrose. They are synthesized in leaves, roots and tubers. Raffinose is usually found in all parts of the plants including seeds, unless another sucrosyl oligosaccharide series prevails. Stachyose is often the main oligosaccharide in storage organs although variations occur between species. Functionally, these soluble carbohydrates are used for carbon transport and storage by the plant, although they have also been reported as possibly acting as protective agents during maturation of drying seeds and during cold stress [PMID 12223781, 11115899]. Sugars of this series have long been considered as undesirable non-digestible factors that promote flatulence. Recently, however, it has been suggested that they might have beneficial effects on the gut microflora. Moreover, they have been suggested for non-food applications (organ preservation) [PMID 11308150].

Enzymes of the pathway:

The first step of the biosynthesis starts with the formation of the unusual galactosyl donor galactinol. The enzyme allowing the formation of this compound is galactinol synthase, which catalyzes the transfer of a galactosyl residue from UDP-galactose onto myo-inositol [UDP-galactose:myo-inositol (1-α-D) galactosyltransferase]. Several enzymes with this activity have been characterized and purified. The only known function of galactinol is in the biosynthesis of RFOs; it has therefore been postulated that galactinol synthase might be the committed and regulatory step for the synthesis of these compounds. The following step consists in the transfer of galactosyl units from galactinol to sucrose to form raffinose, the first RFO of the series. The enzyme catalyzing this reaction is known as raffinose synthase (galactinol:sucrose 6-galactosyltransferase). Stachyose is formed by the additional incorporation of a galactosyl unit to raffinose by a stachyose synthase (galactinol:raffinose 6-galactosyltransferase).
